Candidate Homo sapiens genes, from OCR of the figure and alias matching: IFNR, STAT1, STAT2

Caption: Mechanism of IFI6 mediated inhibition of HBV replication and gene expression. The type I IFN binds to the cell receptor and induces the JAK-STAT signaling pathway that subsequently induces transcription of ISGs. IFI6 is one of the IFN-stimulated genes that inhibit the transcription of 3.5 kb, 2.4 kb, and 2.1 kb RNA of HBV that subsequently inhibit the translation of different HBV proteins.
Paper: The Functional and Antiviral Activity of Interferon Alpha-Inducible IFI6 Against Hepatitis B Virus Replication and Gene Expression. Muhammad Sajid, et al. Front Immunol. 2021;12:634937. PMC8047077, Figure 7
Pathway figure: IFI6 mediated inhibition of HBV replication and gene expression
